Signaling by MAPK mutants

Organism: Homo sapiens
Source: Reactome R-HSA-9652817

Part of: Oncogenic MAPK signaling

Mutations in ERK proteins (MAPK1 and MAPK2) are rare, with mutations reported in ~8% of cervical cancers and 1.5% of head and neck squamous cell carcinomas (Ojesina et al, 2014; Cancer Genome Atlas, 2015; reviewed in Najafi et al, 2019). MAPK proteins with activating mutations are often still dependent on upstream phosphorylation by MAP2K proteins, but support sustained downstream signaling by virtue of being resistant to inactivating dephosphorylations (reviewed in Samatar and Poulikakos, 2014; Liu et al, 2018).
References, PMID: 25435214, 24390348, 31136035, 30109180, 25631445

Steps:

1. Constitutively active MAPK1 mutants are not dephosphorylated by DUSPs
Constitutively active forms of MAPK1 have been identified at low frequency in a number of cancers (Ojesina et al, 2014; TCGA, 2015). These mutants are not susceptible to DUSP-mediated dephosphorylation and so promote sustained signaling (Brenan et al, 2016).
Failed reaction: it does not take place, and no products form. Normal inputs: constitutively active MAPK1 mutants + H2O
Takes place in: cytosol
Defective catalyst: cytosolic MAPK DUSPs, lacking its normal protein tyrosine/serine/threonine phosphatase activity (EC 3.1.3)
Where:
  constitutively active MAPK1 mutants = any of p-T185,Y187 MAPK1 D321N, p-T185,Y187 MAPK1 D321V, p-T185,Y187 MAPK1 E322V, p-T185,Y187 MAPK1 E81K, p-T185,Y187 MAPK1 P58L, p-T185,Y187 MAPK1 S142L, p-T185,Y187 MAPK1 E322K, p-T185,Y187 MAPK1 E322A, p-T185,Y187 MAPK1 P58G
  p-T185,Y187 MAPK1 D321N: with O-phospho-L-threonine at 185, O4'-phospho-L-tyrosine at 187
  p-T185,Y187 MAPK1 D321V: with O-phospho-L-threonine at 185, O4'-phospho-L-tyrosine at 187
  p-T185,Y187 MAPK1 E322V: with O-phospho-L-threonine at 185, O4'-phospho-L-tyrosine at 187
  p-T185,Y187 MAPK1 E81K: with O-phospho-L-threonine at 185, O4'-phospho-L-tyrosine at 187
  p-T185,Y187 MAPK1 P58L: with O-phospho-L-threonine at 185, O4'-phospho-L-tyrosine at 187
  p-T185,Y187 MAPK1 S142L: with O-phospho-L-threonine at 185, O4'-phospho-L-tyrosine at 187
  p-T185,Y187 MAPK1 E322K: with O-phospho-L-threonine at 185, O4'-phospho-L-tyrosine at 187
  p-T185,Y187 MAPK1 E322A: with O-phospho-L-threonine at 185, O4'-phospho-L-tyrosine at 187
  p-T185,Y187 MAPK1 P58G: with O-phospho-L-threonine at 185, O4'-phospho-L-tyrosine at 187
  cytosolic MAPK DUSPs = any of DUSP6, DUSP7, DUSP9, DUSP16, DUSP10, DUSP8
References, PMID: 27760319, 24390348, 25631445

Participating genes (7): DUSP10, DUSP16, DUSP6, DUSP7, DUSP8, DUSP9, MAPK1